Organism: Pseudomonas aeruginosa PAO1
Location: Cytoplasmic
General function: regulation of transcription, DNA-templated, transcription antitermination, positive regulation of hydrolase activity, regulation of cellular amide catabolic process, carbon utilization, cellular catabolic process
Specific function: RNA binding

Gene Ontology
Function: RNA binding
Process: regulation of transcription, DNA-templated; transcription antitermination; positive regulation of hydrolase activity; regulation of cellular amide catabolic process; carbon utilization; cellular catabolic process

Protein: aliphatic amidase regulator (amiR, PA3363)